Organism: Homo sapiens
Source: CORUM
Cell line: BHK cells
Purification: affinity chromatography technology
Reference: PMID 17550964

Subunits (2):
- DRD2 (dopamine receptor D2): D(2) dopamine receptor
- GNAI2 (G protein subunit alpha i2): Guanine nucleotide-binding protein G(i) subunit alpha-2

Complex: DRD2-sGNAI2 complex
sGi2 protein participates in the formation of an intracellular D2 receptor pool by specific protein-protein interaction and in the regulation of the density of these receptors at the cell membrane (PMID:17550964 ) sGNAI2 (sGalphai2,sGi2) is a splice variant of GNAI2.
Synonyms: sGi2-D2-receptor complex; sGNAI2-DRD2 receptor complex
Functions: G protein-coupled receptor signaling pathway; G protein-coupled dopamine receptor signaling pathway; regulation of dopamine receptor signaling pathway
